Regulon: PhnF regulon
Organism: Paracoccus denitrificans PD1222
Source: RegPrecise 3
Regulator type: Transcription factor
Regulation mode: repressor
Size: 8 genes in 2 operons
Method: comparative genomics reconstruction; positions are relative to the first gene's start codon
Biological process: Phosphonate utilization
Regulator family: GntR/Others
Regulator locus tag: Pden_4783
Regulog: PhnF - Rhodobacterales

Regulated operons:
- phnG-phnH-phnI-phnJ-phnK-phnL-phnN. Sites: TTGTCTAGTTGTATAGAAAA at -53 (score 5.6); TTGTATAGAAAACTAGACAA at -45 (score 5.8). Genes: phnG (Pden_4782): Methylphosphonate degradation complex, carbon-phosphorus lyase subunit PhnG; phnH (Pden_4781): Methylphosphonate degradation complex, carbon-phosphorus lyase subunit PhnH; phnI (Pden_4780): Methylphosphonate degradation complex, carbon-phosphorus lyase subunit PhnI; phnJ (Pden_4779): Methylphosphonate degradation complex, carbon-phosphorus lyase subunit PhnJ; phnK (Pden_4778): Methylphosphonate degradation complex, carbon-phosphorus lyase subunit PhnK; phnL (Pden_4777): Methylphosphonate degradation complex, carbon-phosphorus lyase subunit PhnL; phnN (Pden_4776): Ribose 1,5-bisphosphokinase activity (phosphoribosyl diphosphate forming).
- phnF. Sites: TTGTCTAGTTTTCTATACAA at -93 (score 5.9); TTTTCTATACAACTAGACAA at -85 (score 5.4). Genes: phnF (Pden_4783): Transcriptional regulator for phosphonate utilization, GntR family.
